Pathway: astaxanthin biosynthesis
Organism: Paracoccus sp. (strain PC1) (Alcaligenes sp. (strain PC1))

Class: Carotenoid biosynthesis

Member: Beta-carotene ketolase, UniProt Q44261, EC 1.14.99.63
  all-trans-beta-carotene + 2 AH2 + 2 O2 = echinenone + 2 A + 3 H2O [RHEA:55660]
  echinenone + 2 AH2 + 2 O2 = canthaxanthin + 2 A + 3 H2O [RHEA:55664]
Member: Beta-carotene hydroxylase, gene crtZ, UniProt Q44262, EC 1.14.15.24
  all-trans-beta-carotene + 4 reduced [2Fe-2S]-[ferredoxin] + 2 O2 + 4 H(+) = all-trans-zeaxanthin + 4 oxidized [2Fe-2S]-[ferredoxin] + 2 H2O [RHEA:30331]
  Function: Catalyzes the hydroxylation reaction from beta-carotene to zeaxanthin via beta-cryptoxanthin.
